Organism: Sinorhizobium fredii (strain NBRC 101917 / NGR234)

Member: Formate--tetrahydrofolate ligase, gene fhs (NGR_c23560), UniProt C3MFQ8, EC 6.3.4.3
  (6S)-5,6,7,8-tetrahydrofolate + formate + ATP = (6R)-10-formyltetrahydrofolate + ADP + phosphate [RHEA:20221]
  Evidence for the pathway: by sequence model
Member: Bifunctional protein FolD, gene folD (NGR_b16620), UniProt Q6W210, EC 1.5.1.5, 3.5.4.9
  (6R)-5,10-methylene-5,6,7,8-tetrahydrofolate + NADP(+) = (6R)-5,10-methenyltetrahydrofolate + NADPH [RHEA:22812]
  (6R)-5,10-methenyltetrahydrofolate + H2O = (6R)-10-formyltetrahydrofolate + H(+) [RHEA:23700]
  Evidence for the pathway: by sequence model

Pathway: tetrahydrofolate interconversion (one-carbon metabolism) in Sinorhizobium fredii (strain NBRC 101917 / NGR234).
